Pindolol
Homo sapiens, Comparative Toxicogenomics Database, MeSH D010869

Pindolol results in decreased expression of protein:
- ADRB2 (PMID 2175014)
- REN (PMID 973972)

Pindolol results in increased activity of protein:
- ADRB1 (PMID 12761341)

Pindolol results in increased expression of protein:
- ADRB1 (PMID 2175014)

Pindolol results in decreased activity of protein:
- REN (PMID 791319)

Interactions in context:
- CGP 20712A affects the reaction [Pindolol results in increased activity of ADRB1 protein] (PMID 12761341)
- Pindolol binds to and results in decreased activity of ADRB1 protein (PMID 14730417)
- [Pindolol binds to and results in decreased activity of ADRB1 protein] which results in decreased abundance of Cyclic AMP (PMID 14730417)
- Pindolol inhibits the reaction [[CGP 12177 binds to ADRB1 protein] which results in increased abundance of Cyclic AMP] (PMID 15060759)
- Pindolol inhibits the reaction [cyanopindolol binds to ADRB1 protein] (PMID 14730417)
- [Pindolol binds to ADRB2 protein] which results in increased abundance of Cyclic AMP (PMID 17925438)
- [Pindolol binds to ADRB2 protein] which results in increased phosphorylation of MAPK1 protein (PMID 17925438)
- [Pindolol binds to ADRB2 protein] which results in increased phosphorylation of MAPK3 protein (PMID 17925438)
- Pindolol binds to and results in decreased activity of ADRB2 protein (PMID 14730417)
- [Pindolol binds to and results in decreased activity of ADRB2 protein] which results in decreased abundance of Cyclic AMP (PMID 14730417)
- Pindolol inhibits the reaction [cyanopindolol binds to ADRB2 protein] (PMID 14730417)
- Pindolol binds to and results in increased activity of ADRB3 protein (PMID 14730417, 1682311)
- [Pindolol binds to and results in increased activity of ADRB3 protein] which results in increased abundance of Cyclic AMP (PMID 14730417)
- Pindolol inhibits the reaction [cyanopindolol binds to ADRB3 protein] (PMID 14730417)
- Pindolol inhibits the reaction [REN protein results in increased cleavage of AGT protein] (PMID 7104148)
- Pindolol inhibits the reaction [Buspirone results in increased secretion of PRL protein] (PMID 18194152)

Effects on cell and tissue processes:
- [Indapamide co-treated with Pindolol] results in decreased regulation of blood pressure, in Blood Vessels (PMID 6578003)
- [Pindolol co-treated with Diuretics] results in decreased regulation of blood pressure, in Kidney, Blood Vessels (PMID 6125096)
- [Pindolol co-treated with Hydralazine] results in decreased regulation of blood pressure, in Kidney, Blood Vessels (PMID 6125096)
- [Pindolol co-treated with Hydrochlorothiazide] results in decreased regulation of blood pressure, in Blood Vessels (PMID 973972)
- [Pindolol co-treated with Isosorbide Dinitrate] results in decreased regulation of blood pressure, in Blood Vessels (PMID 6386704)
- [Pindolol co-treated with Methyldopa] results in decreased regulation of blood pressure, in Kidney, Blood Vessels (PMID 6125096)
- Pindolol results in decreased regulation of blood pressure, in Arteries (PMID 2425156)
- Pindolol results in decreased regulation of blood pressure, in Cardiovascular System (PMID 2868744, 6814568, 7449300)
- Pindolol results in decreased regulation of blood pressure, in Blood Vessels (PMID 6125096, 7082540, 7104149)
- Pindolol results in decreased regulation of blood pressure, in Kidney, Blood Vessels (PMID 6125096)
- [Pindolol co-treated with Isosorbide Dinitrate] results in decreased regulation of heart rate, in Heart (PMID 6386704)
- Pindolol results in decreased regulation of heart rate, in Heart (PMID 111940, 2868744, 6125096)
- Pindolol results in increased regulation of heart rate, in Heart (PMID 111940, 2651861, 6814568)
